Drug: Chlorphenethazine hydrochloride
KEGG drug D07683
Also called: Marophen (TN)

[Properties]
- Formula: C16H17ClN2S. HCl
- Exact mass: 340.0568
- Mol weight: 341.30

[Efficacy]
- Anti-emetic, Muscle relaxant, Neuroleptic, Tranquilizer

[Cross-references]
- CAS: 22632-00-4
- PubChem: 51091984
- LigandBox: D07683
